MNXR143385: Sink pe hs 18 1 18 2(c)

Reaction: Phosphatidylethanolamine (homo sapiens, C18:1, C18:2) (MNXM147592) [side 1] = Phosphatidylethanolamine (homo sapiens, C18:1, C18:2) (MNXM147592) [side 2]
Mass and charge balanced. Transport between compartments.
Compounds:
- Phosphatidylethanolamine (homo sapiens, C18:1, C18:2) (MNXM147592; biggM:pe_hs_18_1_18_2)

The same reaction in each source database:
- BiGG SK_pe_hs_18_1_18_2_c (Sink pe hs 18 1 18 2(c)): Phosphatidylethanolamine (homo sapiens, C18:1, C18:2) [model boundary] = Phosphatidylethanolamine (homo sapiens, C18:1, C18:2) [cytosol]
